Hcn3 (MGI:MGI:1298211)
GO-CAM causal activity model. Organism: Mus musculus.

Annotated activities:
- Hcn3 has protein binding; input Pex5l [physical interaction: PMID 15564593]
Other statements:
- Hcn3 (located in membrane) [direct assay: PMID 30886335]